Candidate Homo sapiens genes, from OCR of the figure and alias matching: CD40, IGF1, CD34

Caption: Cartoon proposed model of thyroid-associated ophthalmopathy (TAO) pathogenesis. At the center of the disease are orbital fibroblasts which exhibit particularly robust responses to inflammatory mediators. Among them are CD34+ cells which we propose derive from fibrocytes, monocyte-derived progenitor cells trafficked from bone marrow. Fibrocytes circulate in Graves’ disease at higher frequency than that found in healthy individuals. When cultivated from the peripheral circulation, fibrocytes express several thyroid-specific proteins, including thyrotropin receptor (TSHR), thyroglobulin, thyroperoxidase, and sodium-iodide symporter. They also express Class II major histocompatibility complex (MHC) when unstimulated by interferon γ and can present antigens. When exposed to the appropriate culture conditions, they undergo differentiation into myofibroblasts (through Smad pathway activation by TGF-β) and adipocytes (through the activation of PPAR-γ). Many of the genes expressed by fibrocytes are detected at considerably lower levels in CD34+ orbital fibroblasts. We have found that these lower levels of expression result from the actions of Slit2. When activated, CD34+ fibrocytes and CD34+ fibroblasts generate several pro-inflammatory or anti-inflammatory cytokines, including interleukins 1β, 6, 8, 10, 12, 16, tumor necrosis factor α, and regulated on activation, normal T expressed and secreted (RANTES), CXCL-12 and CD40-CD154. Both CD34+ and CD34- orbital fibroblasts cell-surface display insulin-like growth factor-I receptor (IGF-IR). Orbital fibroblasts express three mammalian hyaluronan synthase isoenzymes and UDP glucose dehydrogenase and synthesize hyaluronan, the glycosaminoglycan associated with expanding orbital tissue in TAO. The vast majority of hyaluronan synthesis occurs in CD34- orbital fibroblasts. From N. Engl. J. Med, Smith T.J. and Hegedus L., Graves’ Disease, 375; 1552-1565. Copyright © (2016) Massachusetts Medical Society. Reprinted with permission.
Paper: Teprotumumab as a Novel Therapy for Thyroid-Associated Ophthalmopathy. Terry J. Smith. Front Endocrinol (Lausanne). 2020;11:610337. PMC7774640, F1
Pathway figure: Cartoon proposed model of thyroid-associated ophthalmopathy (TAO) pathogenesis
